Tolcapone
Bos taurus, Comparative Toxicogenomics Database, MeSH D000077867

Interactions in context:
- Tolcapone inhibits the reaction [perhydroxyl radical results in decreased activity of ALPI protein] (PMID 17705259)
- Tolcapone inhibits the reaction [Reactive Oxygen Species results in decreased activity of ALPI protein] (PMID 17705259)
